A KEGG ortholog group

Pathways:
* Cytoskeleton in muscle cells (map04820)

Functional classification:
* KEGG Orthology (KO) > Brite Hierarchies > Protein families: metabolism > Protein kinases
* KEGG Orthology (KO) > Brite Hierarchies > Protein families: genetic information processing > Membrane trafficking
* Enzymes > 2. Transferases > 2.7  Transferring phosphorus-containing groups > 2.7.11  Protein-serine/threonine kinases > 2.7.11.1  non-specific serine/threonine protein kinase
* Protein kinases > Serine/threonine kinases: CAMK group > Trio family [OT]
* Membrane trafficking > Others > Rho GTPase associated proteins > Rho guanine nucleotide exchange factors (GEFs)

This ortholog is obscurin-RhoGEF.
KEGG ortholog K17531
Symbol: OBSCN, ARHGEF30
EC: 2.7.11.1

Genes in model organisms:
* Homo sapiens (human): OBSCN
* Mus musculus (house mouse): Obscn
* Rattus norvegicus (rat): Obscn
* Danio rerio (zebrafish): obscna, obscnb

Cross-references:
* GO: 0005085

References:
* Kontrogianni-Konstantopoulos A and Bloch RJ. Obscurin: a multitasking muscle giant. J Muscle Res Cell Motil 26:419-26 (2005) doi:10.1007/s10974-005-9024-7
